Organism: Arabidopsis thaliana
Source: PlantGSEA

Genes (82):
PEX11B, ERD9, F3H, CHIL, SNRK2-8, HYH, ADT4, HBP1, RUP2, FTSH1, IP5PII, KAT5, tny, AFR, ABCI21, AT1G70000, AT2G25530, SQE3, AT5G20220, IAA28, VTC2, AT4G13010, MYB12, SIGE, AT1G79510,
AT1G72500, VAR2, ABCI20, AT1G48100, RUP1, APR2, AT3G21670, BBX31, SDR1, LTI30, ELIP1, TYRDC, AT5G42760, TT4, AT4G11570, RAP2.6, SOUL-1, AIF1, AT1G13930, AT1G64500, SPS2, AT1G06000, COR413-PM1, AT3G24190, SPS2F,
MIZ1, SIP1, GSTU16, ELF4, HOL1, AT5G64170, AT1G67360, ATCAD4, RD26, LZF1, FTSH8, AT3G52740, AT4G28740, AT3G02910, CGLD27, PAP10, EXO70H7, SMZ, ZFP6, KIN1, AT3G57020, AT4G36530, SPA1, AT4G29590, PHR1,
UGT78D2, PDX1.1, LTI78, AT1G50020, KAC1, BGLU6, UGT74D1

Gene set: LEIVAR_SSTF-C6_WT-R1-WT-RC-PIFQ-D/WT-D_UP
Induced SSTF Class 6 genes that are Induced in WT-R1, WT-Rc and/or pifq-D relative to WT-D.  (Dataset3 PubmedID:19920208)
Collection: Literature
